MNXR146589: ATP:D-glyceraldehyde 3-phosphotransferase

Reaction: D-glyceraldehyde 3-phosphate + H(+) + ADP = ATP + D-glyceraldehyde
Mass and charge balanced.
Compounds:
- D-glyceraldehyde 3-phosphate (MNXM1372045; chebi:59776), C3H5O6P, charge -2, SMILES O=C[C@H](O)COP(=O)([O-])[O-]
- H(+) (MNXM1; mnx:PROTON), H, charge 1, SMILES [H+]
- ADP (MNXM40333; chebi:456216), C10H12N5O10P2, charge -3, SMILES NC1=NC=NC2=C1N=CN2[C@@H]1O[C@H](COP(=O)([O-])OP(=O)([O-])[O-])[C@@H](O)[C@H]1O
- ATP (MNXM3; chebi:30616), C10H12N5O13P3, charge -4, SMILES NC1=NC=NC2=C1N=CN2[C@@H]1O[C@H](COP(=O)([O-])OP(=O)([O-])OP(=O)([O-])[O-])[C@@H](O)[C@H]1O
- D-glyceraldehyde (MNXM435; chebi:17378), C3H6O3, charge 0, SMILES O=C[C@H](O)CO
EC numbers: 2.7.1.28 (triokinase)

The same reaction in each source database:
- KEGG R01059 (ATP:D-glyceraldehyde 3-phosphotransferase): ATP + D-Glyceraldehyde <=> ADP + D-Glyceraldehyde 3-phosphate
- MetaCyc TRIOKINASE-RXN: D-glyceraldehyde + ATP => H+ + D-glyceraldehyde 3-phosphate + ADP
- Rhea 13941: D-glyceraldehyde + ATP = D-glyceraldehyde 3-phosphate + ADP + H(+)
- SABIO-RK 579: ATP + D-Glyceraldehyde = D-Glyceraldehyde 3-phosphate + ADP
- ModelSEED rxn00780 (ATP:D-glyceraldehyde 3-phosphotransferase; R01059; triokinase; triose kinase): ATP + D-Glyceraldehyde = ADP + H+ + Glyceraldehyde3-phosphate
- VMH TRIOK: ATP + D-Glyceraldehyde => h + ADP + Glyceraldehyde 3-phosphate
